Vorinostat (part 2 of 10)
Homo sapiens, Comparative Toxicogenomics Database, MeSH D000077337

- [NOG protein co-treated with Vorinostat co-treated with dorsomorphin co-treated with 4-(5-benzo(1,3)dioxol-5-yl-4-pyridin-2-yl-1H-imidazol-2-yl)benzamide] results in increased expression of AKR1C2 mRNA (PMID 27188386)
- AKT1 protein modified form results in decreased activity of [perifosine co-treated with Vorinostat] (PMID 15781658)
- [perifosine co-treated with Vorinostat] results in decreased activity of AKT1 protein (PMID 15781658)
- [Vorinostat co-treated with Bortezomib] results in decreased phosphorylation of and results in decreased expression of AKT1 protein (PMID 21472287)
- [NOG protein co-treated with Vorinostat co-treated with dorsomorphin co-treated with 4-(5-benzo(1,3)dioxol-5-yl-4-pyridin-2-yl-1H-imidazol-2-yl)benzamide] results in increased expression of ALCAM mRNA (PMID 27188386)
- [NOG protein co-treated with Vorinostat co-treated with dorsomorphin co-treated with 4-(5-benzo(1,3)dioxol-5-yl-4-pyridin-2-yl-1H-imidazol-2-yl)benzamide] results in increased expression of ALDH1A3 mRNA (PMID 27188386)
- [NOG protein co-treated with Vorinostat co-treated with dorsomorphin co-treated with 4-(5-benzo(1,3)dioxol-5-yl-4-pyridin-2-yl-1H-imidazol-2-yl)benzamide] results in decreased expression of ALDH2 mRNA (PMID 27188386)
- [caffeic acid results in decreased activity of ALOX15 protein] inhibits the reaction [Vorinostat results in increased activity of CASP3 protein] (PMID 15574791)
- [Vorinostat results in increased expression of ALOX15 protein] which results in increased abundance of 13-hydroxy-9,11-octadecadienoic acid (PMID 15574791)
- [NOG protein co-treated with Vorinostat co-treated with dorsomorphin co-treated with 4-(5-benzo(1,3)dioxol-5-yl-4-pyridin-2-yl-1H-imidazol-2-yl)benzamide] results in increased expression of ALX1 mRNA (PMID 27188386)
- [NOG protein co-treated with Vorinostat co-treated with dorsomorphin co-treated with 4-(5-benzo(1,3)dioxol-5-yl-4-pyridin-2-yl-1H-imidazol-2-yl)benzamide] results in increased expression of AMER2 mRNA (PMID 27188386)
- [NOG protein co-treated with Vorinostat co-treated with dorsomorphin co-treated with 4-(5-benzo(1,3)dioxol-5-yl-4-pyridin-2-yl-1H-imidazol-2-yl)benzamide] results in increased expression of ANGPT1 mRNA (PMID 27188386)
- [NOG protein co-treated with Vorinostat co-treated with dorsomorphin co-treated with 4-(5-benzo(1,3)dioxol-5-yl-4-pyridin-2-yl-1H-imidazol-2-yl)benzamide] results in increased expression of ANGPT2 mRNA (PMID 27188386)
- [NOG protein co-treated with Vorinostat co-treated with dorsomorphin co-treated with 4-(5-benzo(1,3)dioxol-5-yl-4-pyridin-2-yl-1H-imidazol-2-yl)benzamide] results in decreased expression of ANOS1 mRNA (PMID 27188386)
- [Decitabine co-treated with Vorinostat] affects the expression of ANXA2 mRNA (PMID 17330099)
- [NOG protein co-treated with Vorinostat co-treated with dorsomorphin co-treated with 4-(5-benzo(1,3)dioxol-5-yl-4-pyridin-2-yl-1H-imidazol-2-yl)benzamide] results in increased expression of ANXA2 mRNA (PMID 27188386)
- [NOG protein co-treated with Vorinostat co-treated with dorsomorphin co-treated with 4-(5-benzo(1,3)dioxol-5-yl-4-pyridin-2-yl-1H-imidazol-2-yl)benzamide] results in increased expression of ANXA2P1 mRNA (PMID 27188386)
- [NOG protein co-treated with Vorinostat co-treated with dorsomorphin co-treated with 4-(5-benzo(1,3)dioxol-5-yl-4-pyridin-2-yl-1H-imidazol-2-yl)benzamide] results in increased expression of ANXA2P2 mRNA (PMID 27188386)
- [Decitabine co-treated with Vorinostat] affects the expression of ANXA4 mRNA (PMID 17330099)
- [Decitabine co-treated with Vorinostat] affects the expression of ANXA5 mRNA (PMID 17330099)
- [Decitabine co-treated with Vorinostat] affects the expression of ANXA6 mRNA (PMID 17330099)
- [NOG protein co-treated with Vorinostat co-treated with dorsomorphin co-treated with 4-(5-benzo(1,3)dioxol-5-yl-4-pyridin-2-yl-1H-imidazol-2-yl)benzamide] results in decreased expression of AOAH mRNA (PMID 27188386)
- [NOG protein co-treated with Vorinostat co-treated with dorsomorphin co-treated with 4-(5-benzo(1,3)dioxol-5-yl-4-pyridin-2-yl-1H-imidazol-2-yl)benzamide] results in decreased expression of AR mRNA (PMID 27188386)
- [NOG protein co-treated with Vorinostat co-treated with dorsomorphin co-treated with 4-(5-benzo(1,3)dioxol-5-yl-4-pyridin-2-yl-1H-imidazol-2-yl)benzamide] results in increased expression of ARHGAP18 mRNA (PMID 27188386)
- [NOG protein co-treated with Vorinostat co-treated with dorsomorphin co-treated with 4-(5-benzo(1,3)dioxol-5-yl-4-pyridin-2-yl-1H-imidazol-2-yl)benzamide] results in increased expression of ARHGAP24 mRNA (PMID 27188386)
- [NOG protein co-treated with Vorinostat co-treated with dorsomorphin co-treated with 4-(5-benzo(1,3)dioxol-5-yl-4-pyridin-2-yl-1H-imidazol-2-yl)benzamide] results in increased expression of ARHGAP6 mRNA (PMID 27188386)
- [NOG protein co-treated with Vorinostat co-treated with dorsomorphin co-treated with 4-(5-benzo(1,3)dioxol-5-yl-4-pyridin-2-yl-1H-imidazol-2-yl)benzamide] results in increased expression of ARHGEF3 mRNA (PMID 27188386)
- [NOG protein co-treated with Vorinostat co-treated with dorsomorphin co-treated with 4-(5-benzo(1,3)dioxol-5-yl-4-pyridin-2-yl-1H-imidazol-2-yl)benzamide] results in decreased expression of ARHGEF4 mRNA (PMID 27188386)
- [NOG protein co-treated with Vorinostat co-treated with dorsomorphin co-treated with 4-(5-benzo(1,3)dioxol-5-yl-4-pyridin-2-yl-1H-imidazol-2-yl)benzamide] results in decreased expression of ARL4C mRNA (PMID 27188386)
- [NOG protein co-treated with Vorinostat co-treated with dorsomorphin co-treated with 4-(5-benzo(1,3)dioxol-5-yl-4-pyridin-2-yl-1H-imidazol-2-yl)benzamide] results in decreased expression of ARMCX4 mRNA (PMID 27188386)
- [NOG protein co-treated with Vorinostat co-treated with dorsomorphin co-treated with 4-(5-benzo(1,3)dioxol-5-yl-4-pyridin-2-yl-1H-imidazol-2-yl)benzamide] results in decreased expression of ARNT2 mRNA (PMID 27188386)
- [NOG protein co-treated with Vorinostat co-treated with dorsomorphin co-treated with 4-(5-benzo(1,3)dioxol-5-yl-4-pyridin-2-yl-1H-imidazol-2-yl)benzamide] results in increased expression of ARSD mRNA (PMID 27188386)
- [Vorinostat co-treated with Isotretinoin] results in increased expression of ARTN mRNA (PMID 18769122)
- [NOG protein co-treated with Vorinostat co-treated with dorsomorphin co-treated with 4-(5-benzo(1,3)dioxol-5-yl-4-pyridin-2-yl-1H-imidazol-2-yl)benzamide] results in increased expression of ASAP1 mRNA (PMID 27188386)
- [NOG protein co-treated with Vorinostat co-treated with dorsomorphin co-treated with 4-(5-benzo(1,3)dioxol-5-yl-4-pyridin-2-yl-1H-imidazol-2-yl)benzamide] results in increased expression of ASAP1-IT1 mRNA (PMID 27188386)
- [NOG protein co-treated with Vorinostat co-treated with dorsomorphin co-treated with 4-(5-benzo(1,3)dioxol-5-yl-4-pyridin-2-yl-1H-imidazol-2-yl)benzamide] results in increased expression of ASB9 mRNA (PMID 27188386)
- [NOG protein co-treated with Vorinostat co-treated with dorsomorphin co-treated with 4-(5-benzo(1,3)dioxol-5-yl-4-pyridin-2-yl-1H-imidazol-2-yl)benzamide] results in increased expression of ASCL1 mRNA (PMID 27188386)
- [Decitabine co-treated with Vorinostat] affects the expression of ASMTL mRNA (PMID 17330099)
- [NOG protein co-treated with Vorinostat co-treated with dorsomorphin co-treated with 4-(5-benzo(1,3)dioxol-5-yl-4-pyridin-2-yl-1H-imidazol-2-yl)benzamide] results in increased expression of ASS1 mRNA (PMID 27188386)
- [Vorinostat co-treated with Isotretinoin] results in decreased expression of ATF5 mRNA (PMID 18769122)
- Acetylcysteine inhibits the reaction [Vorinostat promotes the reaction [ATG5 protein binds to ATG12 protein]] (PMID 20543569)
- Vorinostat promotes the reaction [ATG5 protein binds to ATG12 protein] (PMID 20543569)
- ATG5 protein inhibits the reaction [[Sorafenib co-treated with Vorinostat] results in increased cleavage of CASP8 protein] (PMID 18787411)
- EIF2AK3 protein promotes the reaction [[Sorafenib co-treated with Vorinostat] promotes the reaction [CASP8 protein binds to ATG5 protein binds to HSPA5 protein binds to FAS protein]] (PMID 18787411)
- EIF2AK3 protein promotes the reaction [[Sorafenib co-treated with Vorinostat] results in increased expression of ATG5 protein] (PMID 18787411)
- FADD protein promotes the reaction [[Sorafenib co-treated with Vorinostat] promotes the reaction [CASP8 protein binds to ATG5 protein binds to HSPA5 protein binds to FAS protein]] (PMID 18787411)
- FADD protein promotes the reaction [[Sorafenib co-treated with Vorinostat] results in decreased expression of ATG5 protein] (PMID 18787411)
- FAS protein promotes the reaction [[Sorafenib co-treated with Vorinostat] results in decreased expression of ATG5 protein] (PMID 18787411)
- [Sorafenib co-treated with Vorinostat] promotes the reaction [FAS protein binds to CASP8 protein binds to ATG5 protein binds to HSPA5 protein] (PMID 18787411)
- [Sorafenib co-treated with Vorinostat] results in increased expression of ATG5 protein (PMID 18787411)
- ATG7 affects the susceptibility to Vorinostat (PMID 21148553)
- ATG7 protein promotes the reaction [Vorinostat results in increased cleavage of MAP1LC3B protein] (PMID 17881280)
- [NOG protein co-treated with Vorinostat co-treated with dorsomorphin co-treated with 4-(5-benzo(1,3)dioxol-5-yl-4-pyridin-2-yl-1H-imidazol-2-yl)benzamide] results in increased expression of ATOH7 mRNA (PMID 27188386)
- [Decitabine co-treated with Vorinostat] affects the expression of ATP1B1 mRNA (PMID 17330099)
- [NOG protein co-treated with Vorinostat co-treated with dorsomorphin co-treated with 4-(5-benzo(1,3)dioxol-5-yl-4-pyridin-2-yl-1H-imidazol-2-yl)benzamide] results in increased expression of ATP8B1 mRNA (PMID 27188386)
- [NOG protein co-treated with Vorinostat co-treated with dorsomorphin co-treated with 4-(5-benzo(1,3)dioxol-5-yl-4-pyridin-2-yl-1H-imidazol-2-yl)benzamide] results in decreased expression of ATP8B4 mRNA (PMID 27188386)
- [NOG protein co-treated with Vorinostat co-treated with dorsomorphin co-treated with 4-(5-benzo(1,3)dioxol-5-yl-4-pyridin-2-yl-1H-imidazol-2-yl)benzamide] results in decreased expression of ATP9A mRNA (PMID 27188386)
- [NOG protein co-treated with Vorinostat co-treated with dorsomorphin co-treated with 4-(5-benzo(1,3)dioxol-5-yl-4-pyridin-2-yl-1H-imidazol-2-yl)benzamide] results in increased expression of ATXN7L1 mRNA (PMID 27188386)
- [NOG protein co-treated with Vorinostat co-treated with dorsomorphin co-treated with 4-(5-benzo(1,3)dioxol-5-yl-4-pyridin-2-yl-1H-imidazol-2-yl)benzamide] results in increased expression of AXIN2 mRNA (PMID 27188386)
- [Vorinostat co-treated with TNFSF10 protein] results in decreased expression of BAD protein modified form (PMID 19643600)
- [NOG protein co-treated with Vorinostat co-treated with dorsomorphin co-treated with 4-(5-benzo(1,3)dioxol-5-yl-4-pyridin-2-yl-1H-imidazol-2-yl)benzamide] results in increased expression of BAG2 mRNA (PMID 27188386)
- [navitoclax co-treated with Vorinostat] affects the activity of BAK1 protein (PMID 21652541)
- [perifosine co-treated with Vorinostat] results in decreased expression of BAK1 protein (PMID 15781658)
- TNFSF10 protein promotes the reaction [Vorinostat results in increased expression of BAK1 mRNA] (PMID 19509267)
- TNFSF10 protein promotes the reaction [Vorinostat results in increased expression of BAK1 protein] (PMID 19509267)
- [Fluorouracil co-treated with Irinotecan co-treated with Vorinostat] results in increased expression of BAX protein (PMID 15754201)
- [navitoclax co-treated with Vorinostat] affects the activity of BAX protein (PMID 21652541)
- [perifosine co-treated with Vorinostat] results in increased activity of BAX protein (PMID 15781658)
- TNFSF10 protein promotes the reaction [Vorinostat results in increased expression of BAX mRNA] (PMID 19509267)
- TNFSF10 protein promotes the reaction [Vorinostat results in increased expression of BAX protein] (PMID 19509267)
- [NOG protein co-treated with Vorinostat co-treated with dorsomorphin co-treated with 4-(5-benzo(1,3)dioxol-5-yl-4-pyridin-2-yl-1H-imidazol-2-yl)benzamide] results in increased expression of BAZ1A mRNA (PMID 27188386)
- TNFSF10 protein promotes the reaction [Vorinostat results in increased expression of BBC3 mRNA] (PMID 19509267)
- TNFSF10 protein promotes the reaction [Vorinostat results in increased expression of BBC3 protein] (PMID 19509267)
- [NOG protein co-treated with Vorinostat co-treated with dorsomorphin co-treated with 4-(5-benzo(1,3)dioxol-5-yl-4-pyridin-2-yl-1H-imidazol-2-yl)benzamide] results in increased expression of BCHE mRNA (PMID 27188386)
- [NOG protein co-treated with Vorinostat co-treated with dorsomorphin co-treated with 4-(5-benzo(1,3)dioxol-5-yl-4-pyridin-2-yl-1H-imidazol-2-yl)benzamide] results in increased expression of BCL11A mRNA (PMID 27188386)
- BCL2 protein inhibits the reaction [Vorinostat results in increased activity of CASP3 protein] (PMID 21527555)
- BCL2 protein inhibits the reaction [Vorinostat results in increased cleavage of PARP1 protein] (PMID 21527555)
- BCL2 protein results in decreased susceptibility to Vorinostat (PMID 15897598, 21527555)
- BCL2 results in decreased susceptibility to Vorinostat (PMID 10597302)
- [Bortezomib co-treated with Vorinostat] results in increased cleavage of BCL2 protein (PMID 15173093)
- [Cisplatin co-treated with Pemetrexed co-treated with Vorinostat] results in decreased expression of BCL2 protein (PMID 19351772)
- [Fluorouracil co-treated with Irinotecan co-treated with Vorinostat] results in decreased expression of BCL2 protein (PMID 15754201)
- TNFSF10 protein promotes the reaction [Vorinostat results in decreased expression of BCL2 mRNA] (PMID 19509267)
- TNFSF10 protein promotes the reaction [Vorinostat results in decreased expression of BCL2 protein] (PMID 19509267)
- [Vorinostat co-treated with Arsenic Trioxide] results in decreased expression of BCL2 protein (PMID 27189198)
- [Vorinostat co-treated with Bortezomib] results in decreased expression of BCL2 protein (PMID 17351739)
- [Vorinostat co-treated with TNFSF10 protein] results in decreased expression of BCL2 protein (PMID 19643600)
- Vorinostat inhibits the reaction [BCL2 protein inhibits the reaction [Resveratrol results in increased cleavage of and results in increased activity of CASP3 protein]] (PMID 19631782)
- Vorinostat inhibits the reaction [BCL2 protein inhibits the reaction [Resveratrol results in increased cleavage of PARP1 protein]] (PMID 19631782)
- Vorinostat inhibits the reaction [BCL2 protein results in decreased susceptibility to Resveratrol] (PMID 19631782)
- Vorinostat inhibits the reaction [TNF protein results in increased expression of BCL2 protein] (PMID 16377638)
- BCL2L1 results in decreased susceptibility to Vorinostat (PMID 10597302)
- [(+)-JQ1 compound co-treated with Vorinostat] results in decreased expression of BCL2L1 protein (PMID 26390243)
- TNFSF10 protein promotes the reaction [Vorinostat results in decreased expression of BCL2L1 mRNA] (PMID 19509267)
- TNFSF10 protein promotes the reaction [Vorinostat results in decreased expression of BCL2L1 protein] (PMID 19509267)
- [Vorinostat co-treated with Bortezomib] results in decreased expression of BCL2L1 protein alternative form (PMID 17351739)
- [Vorinostat co-treated with Bortezomib] results in increased expression of BCL2L1 mRNA alternative form (PMID 17351739)
- [Vorinostat co-treated with Bortezomib] results in increased expression of BCL2L1 protein alternative form (PMID 17351739)
- [Vorinostat co-treated with Imatinib Mesylate] results in decreased expression of BCL2L1 protein (PMID 12446442)
- Vorinostat inhibits the reaction [TNF protein results in increased expression of BCL2L1 protein] (PMID 16377638)
- [NOG protein co-treated with Vorinostat co-treated with dorsomorphin co-treated with 4-(5-benzo(1,3)dioxol-5-yl-4-pyridin-2-yl-1H-imidazol-2-yl)benzamide] results in decreased expression of BCL2L11 mRNA (PMID 27188386)
- TNFSF10 protein promotes the reaction [Vorinostat results in increased expression of BCL2L11 mRNA] (PMID 19509267)
- TNFSF10 protein promotes the reaction [Vorinostat results in increased expression of BCL2L11 protein] (PMID 19509267)
- [Vorinostat co-treated with TNFSF10 protein] results in decreased expression of BCLX protein (PMID 19643600)
- [Dasatinib co-treated with Vorinostat] results in decreased expression of BCR protein mutant form (PMID 17020995)
- [Dasatinib co-treated with Vorinostat] results in decreased phosphorylation of BCR protein mutant form (PMID 17020995)
- [tozasertib co-treated with Vorinostat] results in decreased activity of BCR protein mutant form (PMID 18829489)
- [Vorinostat co-treated with Imatinib Mesylate] results in decreased expression of BCR protein mutant form (PMID 12446442)
- [Vorinostat co-treated with Imatinib Mesylate] results in decreased phosphorylation of BCR protein mutant form (PMID 12446442)
- Acetylcysteine inhibits the reaction [Vorinostat results in increased expression of BECN1 protein] (PMID 20543569)
- BECN1 protein promotes the reaction [Vorinostat results in increased cleavage of MAP1LC3B protein] (PMID 17881280)
- [Bortezomib co-treated with Vorinostat] results in decreased expression of BID protein (PMID 12893773)
- Cycloheximide inhibits the reaction [Vorinostat results in increased cleavage of BID protein] (PMID 11535817)
- Dactinomycin inhibits the reaction [Vorinostat results in increased cleavage of BID protein] (PMID 11535817)
- [Fluorouracil co-treated with Irinotecan co-treated with Vorinostat] results in increased cleavage of BID protein (PMID 15754201)
- TNFSF10 protein promotes the reaction [Vorinostat results in increased cleavage of BID protein] (PMID 17410615)
- [Vorinostat co-treated with Bortezomib] results in increased cleavage of BID protein (PMID 17351739)
- [Vorinostat co-treated with TNFSF10 protein] results in increased cleavage of BID protein (PMID 19643600)
- [Vorinostat co-treated with TNFSF10 protein] results in decreased expression of BIRC2 protein (PMID 19643600)
- Vorinostat inhibits the reaction [TNF protein results in increased expression of BIRC2 protein] (PMID 16377638)
- [NOG protein co-treated with Vorinostat co-treated with dorsomorphin co-treated with 4-(5-benzo(1,3)dioxol-5-yl-4-pyridin-2-yl-1H-imidazol-2-yl)benzamide] results in increased expression of BIRC3 mRNA (PMID 27188386)
- [Vorinostat co-treated with TNFSF10 protein] results in decreased expression of BIRC3 protein (PMID 19643600)
- Vorinostat inhibits the reaction [TNF protein results in increased expression of BIRC3 protein] (PMID 16377638)
- [Sulindac co-treated with Vorinostat] results in decreased expression of BIRC5 mRNA (PMID 18156316)
- [Sulindac co-treated with Vorinostat] results in decreased expression of BIRC5 protein (PMID 18156316)
- TNFSF10 protein promotes the reaction [Vorinostat results in decreased expression of BIRC5 protein] (PMID 17410615)
- [tozasertib co-treated with Vorinostat] results in decreased phosphorylation of BIRC5 protein (PMID 18829489)
- [Vorinostat co-treated with TNFSF10 protein] results in decreased expression of BIRC5 protein (PMID 19643600)
- Vorinostat inhibits the reaction [Paclitaxel results in increased expression of BIRC5 protein] (PMID 19875160)
- [NOG protein co-treated with Vorinostat co-treated with dorsomorphin co-treated with 4-(5-benzo(1,3)dioxol-5-yl-4-pyridin-2-yl-1H-imidazol-2-yl)benzamide] results in increased expression of BMP2 mRNA (PMID 27188386)
- [NOG protein co-treated with Vorinostat co-treated with dorsomorphin co-treated with 4-(5-benzo(1,3)dioxol-5-yl-4-pyridin-2-yl-1H-imidazol-2-yl)benzamide] results in increased expression of BMP5 mRNA (PMID 27188386)
- [NOG protein co-treated with Vorinostat co-treated with dorsomorphin co-treated with 4-(5-benzo(1,3)dioxol-5-yl-4-pyridin-2-yl-1H-imidazol-2-yl)benzamide] results in increased expression of BNC2 mRNA (PMID 27188386)
- [NOG protein co-treated with Vorinostat co-treated with dorsomorphin co-treated with 4-(5-benzo(1,3)dioxol-5-yl-4-pyridin-2-yl-1H-imidazol-2-yl)benzamide] results in increased expression of BOK mRNA (PMID 27188386)
- BRAF protein mutant form affects the reaction [Vorinostat affects the reaction [[TSHB protein co-treated with Vemurafenib] affects the expression of SLC5A5 mRNA]] (PMID 26751190)
- BRAF protein mutant form affects the reaction [Vorinostat affects the reaction [[TSHB protein co-treated with Vemurafenib] affects the expression of TG mRNA]] (PMID 26751190)
- BRAF protein mutant form affects the reaction [Vorinostat affects the reaction [[TSHB protein co-treated with Vemurafenib] affects the expression of TPO mRNA]] (PMID 26751190)
- BRAF protein mutant form affects the reaction [Vorinostat affects the reaction [[TSHB protein co-treated with Vemurafenib] affects the expression of TSHR mRNA]] (PMID 26751190)
- Vorinostat affects the reaction [[BRAF protein mutant form affects the susceptibility to Vemurafenib] affects the reaction [TSHB protein affects the expression of SLC5A5 mRNA]] (PMID 26751190)
- Vorinostat affects the reaction [[BRAF protein mutant form affects the susceptibility to Vemurafenib] which affects the expression of SLC5A5 mRNA] (PMID 26751190)
- Vorinostat affects the reaction [[BRAF protein mutant form affects the susceptibility to Vemurafenib] which affects the expression of TG mRNA] (PMID 26751190)
- Vorinostat affects the reaction [[BRAF protein mutant form affects the susceptibility to Vemurafenib] which affects the expression of TPO mRNA] (PMID 26751190)
- Vorinostat affects the reaction [[BRAF protein mutant form affects the susceptibility to Vemurafenib] which affects the expression of TSHR mRNA] (PMID 26751190)
- Vorinostat inhibits the reaction [BRCA1 results in decreased susceptibility to Cisplatin] (PMID 21854619)
- [NOG protein co-treated with Vorinostat co-treated with dorsomorphin co-treated with 4-(5-benzo(1,3)dioxol-5-yl-4-pyridin-2-yl-1H-imidazol-2-yl)benzamide] results in decreased expression of C10ORF95 mRNA (PMID 27188386)
- [NOG protein co-treated with Vorinostat co-treated with dorsomorphin co-treated with 4-(5-benzo(1,3)dioxol-5-yl-4-pyridin-2-yl-1H-imidazol-2-yl)benzamide] results in increased expression of C11ORF96 mRNA (PMID 27188386)
- [NOG protein co-treated with Vorinostat co-treated with dorsomorphin co-treated with 4-(5-benzo(1,3)dioxol-5-yl-4-pyridin-2-yl-1H-imidazol-2-yl)benzamide] results in increased expression of C14ORF132 mRNA (PMID 27188386)
- [NOG protein co-treated with Vorinostat co-treated with dorsomorphin co-treated with 4-(5-benzo(1,3)dioxol-5-yl-4-pyridin-2-yl-1H-imidazol-2-yl)benzamide] results in decreased expression of C1ORF226 mRNA (PMID 27188386)
- [NOG protein co-treated with Vorinostat co-treated with dorsomorphin co-treated with 4-(5-benzo(1,3)dioxol-5-yl-4-pyridin-2-yl-1H-imidazol-2-yl)benzamide] results in increased expression of C3ORF52 mRNA (PMID 27188386)
- [NOG protein co-treated with Vorinostat co-treated with dorsomorphin co-treated with 4-(5-benzo(1,3)dioxol-5-yl-4-pyridin-2-yl-1H-imidazol-2-yl)benzamide] results in increased expression of C8ORF34 mRNA (PMID 27188386)
- [NOG protein co-treated with Vorinostat co-treated with dorsomorphin co-treated with 4-(5-benzo(1,3)dioxol-5-yl-4-pyridin-2-yl-1H-imidazol-2-yl)benzamide] results in increased expression of C9ORF85 mRNA (PMID 27188386)
- [NOG protein co-treated with Vorinostat co-treated with dorsomorphin co-treated with 4-(5-benzo(1,3)dioxol-5-yl-4-pyridin-2-yl-1H-imidazol-2-yl)benzamide] results in increased expression of CA10 mRNA (PMID 27188386)
- [NOG protein co-treated with Vorinostat co-treated with dorsomorphin co-treated with 4-(5-benzo(1,3)dioxol-5-yl-4-pyridin-2-yl-1H-imidazol-2-yl)benzamide] results in increased expression of CA3 mRNA (PMID 27188386)
- [NOG protein co-treated with Vorinostat co-treated with dorsomorphin co-treated with 4-(5-benzo(1,3)dioxol-5-yl-4-pyridin-2-yl-1H-imidazol-2-yl)benzamide] results in decreased expression of CA4 mRNA (PMID 27188386)
- Vorinostat inhibits the reaction [Oxygen deficiency results in increased expression of CA9 protein] (PMID 26305601)
- [NOG protein co-treated with Vorinostat co-treated with dorsomorphin co-treated with 4-(5-benzo(1,3)dioxol-5-yl-4-pyridin-2-yl-1H-imidazol-2-yl)benzamide] results in increased expression of CABS1 mRNA (PMID 27188386)
- [NOG protein co-treated with Vorinostat co-treated with dorsomorphin co-treated with 4-(5-benzo(1,3)dioxol-5-yl-4-pyridin-2-yl-1H-imidazol-2-yl)benzamide] results in increased expression of CACNA1A mRNA (PMID 27188386)
- [NOG protein co-treated with Vorinostat co-treated with dorsomorphin co-treated with 4-(5-benzo(1,3)dioxol-5-yl-4-pyridin-2-yl-1H-imidazol-2-yl)benzamide] results in increased expression of CACNA2D1 mRNA (PMID 27188386)
- [NOG protein co-treated with Vorinostat co-treated with dorsomorphin co-treated with 4-(5-benzo(1,3)dioxol-5-yl-4-pyridin-2-yl-1H-imidazol-2-yl)benzamide] results in increased expression of CADM2 mRNA (PMID 27188386)
- [NOG protein co-treated with Vorinostat co-treated with dorsomorphin co-treated with 4-(5-benzo(1,3)dioxol-5-yl-4-pyridin-2-yl-1H-imidazol-2-yl)benzamide] results in increased expression of CADPS mRNA (PMID 27188386)
- [NOG protein co-treated with Vorinostat co-treated with dorsomorphin co-treated with 4-(5-benzo(1,3)dioxol-5-yl-4-pyridin-2-yl-1H-imidazol-2-yl)benzamide] results in increased expression of CALCA mRNA (PMID 27188386)
- [NOG protein co-treated with Vorinostat co-treated with dorsomorphin co-treated with 4-(5-benzo(1,3)dioxol-5-yl-4-pyridin-2-yl-1H-imidazol-2-yl)benzamide] results in increased expression of CALCB mRNA (PMID 27188386)
- [NOG protein co-treated with Vorinostat co-treated with dorsomorphin co-treated with 4-(5-benzo(1,3)dioxol-5-yl-4-pyridin-2-yl-1H-imidazol-2-yl)benzamide] results in increased expression of CALCRL mRNA (PMID 27188386)
- [NOG protein co-treated with Vorinostat co-treated with dorsomorphin co-treated with 4-(5-benzo(1,3)dioxol-5-yl-4-pyridin-2-yl-1H-imidazol-2-yl)benzamide] results in decreased expression of CAMK2G mRNA (PMID 27188386)
- [Decitabine co-treated with Vorinostat] affects the expression of CAPN2 mRNA (PMID 17330099)
- [NOG protein co-treated with Vorinostat co-treated with dorsomorphin co-treated with 4-(5-benzo(1,3)dioxol-5-yl-4-pyridin-2-yl-1H-imidazol-2-yl)benzamide] results in decreased expression of CAPN6 mRNA (PMID 27188386)
- EP300 protein affects the reaction [Quercetin promotes the reaction [Vorinostat results in increased activity of CASP10 protein]] (PMID 30958996)
- EP300 protein affects the reaction [Vorinostat results in increased activity of CASP10 protein] (PMID 30958996)
- Quercetin promotes the reaction [Vorinostat results in increased activity of CASP10 protein] (PMID 30958996)
- [Vorinostat co-treated with Cisplatin] results in increased activity of CASP12 protein (PMID 19280190)
- [Bortezomib co-treated with Vorinostat] results in increased activity of CASP3 protein (PMID 18005386, 18641367)
- [Bortezomib co-treated with Vorinostat] results in increased cleavage of and results in increased activity of CASP3 protein (PMID 12893773)
- Bortezomib promotes the reaction [Vorinostat results in increased activity of CASP3 protein] (PMID 15173093)
- EP300 protein affects the reaction [Quercetin promotes the reaction [Vorinostat results in increased activity of CASP3 protein]] (PMID 30958996)
- EP300 protein affects the reaction [Vorinostat results in increased activity of CASP3 protein] (PMID 30958996)
- [(+)-JQ1 compound co-treated with Vorinostat] results in increased cleavage of CASP3 protein (PMID 26390243)
- [navitoclax co-treated with Vorinostat] results in increased activity of CASP3 protein (PMID 21652541)
- [perifosine co-treated with Vorinostat] results in increased activity of CASP3 protein (PMID 15781658)
- Quercetin promotes the reaction [Vorinostat results in increased activity of CASP3 protein] (PMID 30958996)
- [Resveratrol co-treated with Vorinostat] results in increased cleavage of CASP3 protein (PMID 22923501)
